RHEA:28422: (E)-2-methylbutanal oxime monooxygenase

Enzyme classification: EC 1.14.14.41, (E)-2-methylbutanal oxime monooxygenase
Equation: (1E,2S)-2-methylbutanal oxime + reduced [NADPH--hemoprotein reductase] + O2 = 2-hydroxy-2-methylbutanenitrile + oxidized [NADPH--hemoprotein reductase] + 2 H2O + H(+)
Left side:
- (1E,2S)-2-methylbutanal oxime: CHEBI:134628; formula C5H11NO, charge 0; SMILES CC[C@H](C)/C=N/O
- reduced [NADPH--hemoprotein reductase]: GENERIC:11964; reactive part FMNH2 (CHEBI:57618)
- O2 [dioxygen]: CHEBI:15379; formula O2, charge 0; SMILES O=O
Right side:
- 2-hydroxy-2-methylbutanenitrile: CHEBI:60954; formula C5H9NO, charge 0; SMILES CCC(C)(O)C#N
- oxidized [NADPH--hemoprotein reductase]: GENERIC:11965; reactive part FMN (CHEBI:58210)
- H(+) [hydron]: CHEBI:15378; formula H, charge 1; SMILES [H+]
- 2 x H2O [water]: CHEBI:15377; formula H2O, charge 0; SMILES O
Reaction SMILES (left to right): [H]/C(=N\O)[C@@H](C)CC.CC1=C(C)C=C2C(=C1)NC1=C(NC(=O)NC1=O)N2C[C@H](O)[C@H](O)[C@H](O)COP(=O)([O-])[O-].O=O>>CCC(C)(O)C#N.CC1=C(C)C=C2C(=C1)/N=C1/C(=O)[N-]C(=O)N=C1N2C[C@H](O)[C@H](O)[C@H](O)COP(=O)([O-])[O-].[H]O[H].[H]O[H].[H+]
Status: approved, chemically balanced.
Cross-references: MetaCyc RXN-14132; KEGG R11597
Comment: Multi-step reaction: RHEA:51940 + RHEA:28614 + RHEA:51948

Enzymes curated in Swiss-Prot (1 proteins, 1 organisms):
- Manihot esculenta (Cassava) (Jatropha manihot): CYP71E7, 2-methylbutanal oxime monooxygenase (Q6XQ14; experimental; PMID:21045121)

Literature: PMID:21045121
